LMK-235
Mus musculus, Comparative Toxicogenomics Database, MeSH C000630714

Interactions in context:
- LMK-235 inhibits the reaction [Nicotine results in decreased expression of STAR mRNA] (PMID 31846720)
- LMK-235 inhibits the reaction [Nicotine results in decreased expression of STAR protein] (PMID 31846720)

Effects on cell and tissue processes:
- LMK-235 inhibits the reaction [Nicotine affects histone H3-K9 acetylation], in Leydig Cells, Cell Line, Tumor (PMID 31846720)
